Regulated entity: CDS1
Type: protein
Organism: Homo sapiens
Identifier: Q92903
Protein name: Phosphatidate cytidylyltransferase 1

Curated causal relations that act on it:
- ATR (Serine/threonine-protein kinase ATR) up-regulates CDS1 (indirect).
  Evidence (PMID 15530773; Homo sapiens): The pikk kinases serve as transducers of the damege signel, ultimately phosphorylating and activating the downstream effector kinases: checkpoint kinases 1 and 2.